# atypical chemokine receptor 2
KEGG ortholog K04187
Symbol: ACKR2, CCBP2

Functional classification:
KEGG Orthology (KO) > Brite Hierarchies > Protein families: signaling and cellular processes > G protein-coupled receptors
KEGG Orthology (KO) > Brite Hierarchies > Protein families: signaling and cellular processes > Cytokine receptors
G protein-coupled receptors > Rhodopsin family > Chemokine > CC Chemokine
Cytokine receptors > Chemokine receptors > CC Chemokine

Genes in model organisms:
Homo sapiens (human): ACKR2
Mus musculus (house mouse): Ackr2
Rattus norvegicus (rat): Ackr2

Cross-references:
GO: 0016493

References:
Nibbs RJ et al. Cloning and characterization of a novel promiscuous human beta-chemokine receptor D6. J Biol Chem 272:32078-83 (1997) PMID:9405404
